# YjdR regulon

Organism: Streptococcus sanguinis SK36
Source: RegPrecise 3
Regulator type: Transcription factor
Size: 3 genes in 1 operons
Method: comparative genomics reconstruction; positions are relative to the first gene's start codon

Regulated operons:
- yjdR-yfiB-yfiC. Sites: ATAGTTCTCATGGAAACTTT at -89 (score 6.2); ATAGTTCTCACGAAAACTAT at -39 (score 6.6). Genes: yjdR (SSA_0460): Predicted multidrug resistance transcriptional regulator, MarR family; yfiB (SSA_0461): Predicted ABC multidrug transporter, ATP-binding and permease protein; yfiC (SSA_0462): Predicted ABC multidrug transporter, ATP-binding and permease protein.

Biological process: Multidrug resistance
Regulator family: MarR
Regulator locus tag: SSA_0460
Regulog: YjdR - Streptococcaceae
